Pathway: IMP biosynthesis via de novo pathway
Organism: Renibacterium salmoninarum (strain ATCC 33209 / DSM 20767 / JCM 11484 / NBRC 15589 / NCIMB 2235)

Class: Purine metabolism

Sub-pathway: 5-amino-1-(5-phospho-D-ribosyl)imidazole from N(2)-formyl-N(1)-(5-phospho-D-ribosyl)glycinamide
Step 1 of 2: Phosphoribosylformylglycinamidine synthase subunit PurL, gene purL (RSal33209_3376), UniProt A9WV65, EC 6.3.5.3
  N(2)-formyl-N(1)-(5-phospho-beta-D-ribosyl)glycinamide + L-glutamine + ATP + H2O = 2-formamido-N(1)-(5-O-phospho-beta-D-ribosyl)acetamidine + L-glutamate + ADP + phosphate + H(+) [RHEA:17129]
  Location: Cytoplasm
  Function: Part of the phosphoribosylformylglycinamidine synthase complex involved in the purines biosynthetic pathway. Catalyzes the ATP-dependent conversion of formylglycinamide ribonucleotide (FGAR) and glutamine to yield formylglycinamidine ribonucleotide (FGAM) and glutamate. The FGAM synthase complex is composed of three subunits. PurQ produces an ammonia molecule by converting glutamine to glutamate. PurL transfers the ammonia molecule to FGAR to form FGAM in an ATP-dependent manner. PurS interacts with PurQ and PurL and is thought to assist in the transfer of the ammonia molecule from PurQ to PurL.
  Evidence for the pathway: by sequence model
